One subsystem of iJB785, a genome-scale metabolic model of Synechococcus elongatus PCC 7942: 3 reactions.

Boundary reactions, cytosol, enters the system: Amylose.

Boundary reactions, cytosol, closed by default: 1,4-alpha-D-glucan; Glycogen C6H10O5.

Subsystem: Intracellular source/sink